A pathway in Danio rerio.

Interactions (the order is not curated; it follows the arrows of the diagram):
1. [Glycolysis] leads to Pyruvate (dashed line)
2. Pyruvate leads to Acetyl-CoA (promoted by pdp2; catalysed by (pdha1a, PDHA2, dlat, pdhb, dldh, pdhx, pdha1b); inhibited by (pdk1, pdk4, pdk2b, pdk3b))
3. Pyruvate leads to Oxaloacetate (catalysed by pcxb)
4. Oxaloacetate + Acetyl-CoA leads to Citrate (catalysed by cs)
5. Citrate leads to [Fatty acid synthesis]
6. Citrate <-> Isocitrate (catalysed by aco2)
7. Isocitrate <-> Alpha-ketoglutarate (catalysed by (idh3b, idh3a, idh2, zgc:165532 (mcur1)))
8. Alpha-ketoglutarate <-> Succinyl-CoA (catalysed by (ogdha, dldh, dlst))
9. Succinyl-CoA leads to Succinate (catalysed by (suclg2, sucla2, suclg1))
10. Succinate leads to Fumarate (catalysed by (sdhc, sdha, sdhb, sdhda, sdhdb))
11. Degradation of fatty acids containing an even number of carbons leads to Acetyl-CoA
12. Oxaloacetate leads to [Gluconeogenesis]
13. Oxaloacetate leads to L-malate (catalysed by (mdh1aa, mdh1ab, mdh1b))
14. L-malate <-> Oxaloacetate (catalysed by mdh2)
15. L-malate -- L-malate
16. L-malate <-> Fumarate (catalysed by fh)
17. Degradation of fatty acids containing an odd number of carbons leads to Succinyl-CoA

Genes and proteins (33): pdha1a, ogdha, suclg2, idh3b, pdk1, pdk4, idh3a, pdk2b, sdhc, pcxb, idh2, mdh1aa, aco2, dld, dlat, fh, sdha, mcur1, dlst, pdp2, pdhb, cs, pdhx, sucla2, sdhb, suclg1, pdk3b, mdh2, sdhda, sdhdb, mdh1ab, mdh1b, pdha1b

Metabolites: Succinate (CHEBI:30031), Succinyl-CoA (CHEBI:15380), Acetyl-CoA (CHEBI:15351), Pyruvate (CHEBI:15361), L-malate (CHEBI:15589), Fumarate (CHEBI:18012), Oxaloacetate (CHEBI:30744), Isocitrate (CHEBI:16087), Alpha-ketoglutarate (CHEBI:16810), Citrate (CHEBI:133748)

This is the pathway: TCA cycle
Danio rerio pathway, WikiPathways WP19
Classified as: citric acid cycle pathway

Tricarboxylic acid (TCA) cycle in zebrafish.  Also known as the Krebs cycle, this pathway releases energy stored in nutrients through the oxidation of acetyl-CoA derived from carbohydrates, fats, and proteins.

Linked pathways: Fatty acid synthesis; Gluconeogenesis; Glycolysis
Diagram labels: Cytosol; Electron transport chain